ARHGAP22: innate immunity interactions
Curated in InnateDB. Organism: Homo sapiens.

CACNA1A interacts with ARHGAP22 (physical association). affinity chromatography technology, PMID 21078624; pull down, epithelial cell, embryonic kidney cell line, PMID 21078624